Reaction: (E)-cinnamoyl-CoA (MNXM1372622) + tyramine (MNXM603) = N-[(E)-cinnamoyl]tyramine (MNXM16709) + H(+) (MNXM1) + CoA (MNXM727276)
Mass and charge balanced.
Compounds:
- (E)-cinnamoyl-CoA (MNXM1372622; chebi:57252), C30H38N7O17P3S, charge -4, SMILES CC(C)(COP(=O)([O-])OP(=O)([O-])OC[C@H]1O[C@@H](N2C=NC3=C2N=CN=C3N)[C@H](O)[C@@H]1OP(=O)([O-])[O-])[C@@H](O)C(=O)NCCC(=O)NCCSC(=O)/C=C/C1=CC=CC=C1
- tyramine (MNXM603; chebi:327995), C8H12NO, charge 1, SMILES [NH3+]CCC1=CC=C(O)C=C1
- N-[(E)-cinnamoyl]tyramine (MNXM16709; chebi:177872), C17H17NO2, charge 0, SMILES O=C(/C=C/C1=CC=CC=C1)NCCC1=CC=C(O)C=C1
- H(+) (MNXM1; mnx:PROTON), H, charge 1, SMILES [H+]
- CoA (MNXM727276; chebi:57287), C21H32N7O16P3S, charge -4, SMILES CC(C)(COP(=O)([O-])OP(=O)([O-])OC[C@H]1O[C@@H](N2C=NC3=C2N=CN=C3N)[C@H](O)[C@@H]1OP(=O)([O-])[O-])[C@@H](O)C(=O)NCCC(=O)NCCS

The same reaction in each source database:
- MetaCyc: tyramine + (E)-cinnamoyl-CoA => H+ + cinnamoyltyramine + coenzyme A
- ModelSEED: Tyramine + Cinnamoyl-CoA = CoA + H+ + cinnamoyltyramine

Names: RXN-8713.c; tyramine N-feruloyltransferase
EC numbers: 2.3.1.110 (tyramine N-feruloyltransferase)
Source identifiers: MetaCyc RXN-8713, ModelSEED rxn25098
MetaNetX MNXR122441
